Pathway: L-isoleucine biosynthesis
Organism: Solanum tuberosum (Potato)

Class: Amino-acid biosynthesis

Sub-pathway: 2-oxobutanoate from L-threonine
Step 1 of 1: Threonine dehydratase biosynthetic, chloroplastic, gene TD, UniProt P31212, EC 4.3.1.19
  L-threonine = 2-oxobutanoate + NH4(+) [RHEA:22108]
  Cofactors: pyridoxal 5'-phosphate
  Location: Plastid, chloroplast
